CLPS: innate immunity interactions
Curated in InnateDB. Organism: Homo sapiens.

EGR1 interacts with CLPS (physical association; CLPS dna). chromatin immunoprecipitation assay, prostate cancer cell line, PMID 19032775